UNC 0638
organism not stated, Comparative Toxicogenomics Database, MeSH C561310

UNC 0638 results in decreased activity of protein:
- ADRA1A, ADRA1B, CHRM2, EHMT1 (PMID 21743462)
- EHMT2 (PMID 21780790)

UNC 0638 binds to protein:
- EHMT2 (PMID 21743462)

Interactions in context:
- UNC 0638 inhibits the reaction [EHMT1 protein results in increased methylation of TP53 protein] (PMID 21780790)
- UNC 0638 binds to and results in decreased activity of EHMT2 protein (PMID 21743462)
- UNC 0638 inhibits the reaction [EHMT2 protein results in increased methylation of TP53 protein] (PMID 21780790)
